A KEGG ortholog group

Pathways
- Platinum drug resistance (map01524)
- PPAR signaling pathway (map03320)
- MAPK signaling pathway - yeast (map04011)
- FoxO signaling pathway (map04068)
- Sphingolipid signaling pathway (map04071)
- Autophagy - animal (map04140)
- mTOR signaling pathway (map04150)
- PI3K-Akt signaling pathway (map04151)
- AMPK signaling pathway (map04152)
- Apoptosis (map04210)
- Axon guidance (map04360)
- Focal adhesion (map04510)
- IgSF CAM signaling (map04517)
- T cell receptor signaling pathway (map04660)
- Fc epsilon RI signaling pathway (map04664)
- Neurotrophin signaling pathway (map04722)
- Insulin signaling pathway (map04910)
- Thyroid hormone signaling pathway (map04919)
- Insulin resistance (map04931)
- Aldosterone-regulated sodium reabsorption (map04960)
- Toxoplasmosis (map05145)
- Proteoglycans in cancer (map05205)
- Chemical carcinogenesis - reactive oxygen species (map05208)
- Endometrial cancer (map05213)
- Prostate cancer (map05215)
- Non-small cell lung cancer (map05223)
- Choline metabolism in cancer (map05231)
- Lipid and atherosclerosis (map05417)

Functional classification
- KEGG Orthology (KO) > Brite Hierarchies > Protein families: metabolism > Protein kinases
- KEGG Orthology (KO) > Brite Hierarchies > Protein families: genetic information processing > Membrane trafficking
- Enzymes > 2. Transferases > 2.7  Transferring phosphorus-containing groups > 2.7.11  Protein-serine/threonine kinases > 2.7.11.1  non-specific serine/threonine protein kinase
- Protein kinases > Serine/threonine kinases: AGC group > PDK1 family
- Membrane trafficking > Exocytosis > Calcium ion-dependent exocytosis > Acrosomal exocytosis proteins

The ortholog described above: 3-phosphoinositide dependent protein kinase-1
KEGG ortholog K06276
Symbol: PDPK1
EC: 2.7.11.1

Genes in model organisms
- Homo sapiens (human): PDPK1
- Mus musculus (house mouse): Pdpk1
- Drosophila melanogaster (fruit fly): Pdk1
- Caenorhabditis elegans (nematode): pdk-1
- Saccharomyces cerevisiae (budding yeast): PKH3, PKH1, PKH2
- Arabidopsis thaliana (thale cress): AT3G10540, PDK1
- Rattus norvegicus (rat): Pdpk1
- Danio rerio (zebrafish): pdpk1b, pdpk1a
- Schizosaccharomyces pombe (fission yeast): ksg1
- Oryza sativa japonica (Japanese rice): 4324953

Cross-references
- COG: COG0515
- GO: 0004676

References
- Alessi DR et al. Characterization of a 3-phosphoinositide-dependent protein kinase which phosphorylates and activates protein kinase Balpha. Curr Biol 7:261-9 (1997) PMID:9094314
- Pullen N et al. Phosphorylation and activation of p70s6k by PDK1. Science 279:707-10 (1998) PMID:9445476
- Casamayor A et al. Functional counterparts of mammalian protein kinases PDK1 and SGK in budding yeast. Curr Biol 9:186-97 (1999) doi:10.1016/S0960-9822(99)80088-8
- Inagaki M et al. PDK1 homologs activate the Pkc1-mitogen-activated protein kinase pathway in yeast. Mol Cell Biol 19:8344-52 (1999) doi:10.1128/MCB.19.12.8344
